RHEA:85087: N(4)-{beta-D-GlcNAc-(1->2)-alpha-D-Man-(1->3)-[beta-D-GlcNAc-(1->4)]-[beta-D-GlcNAc-(1->2)-alpha-D-Man-(1->6)]-beta-D-Man-(1->4)-beta-D-GlcNAc-(1->4)-beta-D-GlcNAc}-L-asparaginyl-[protein] + UDP-alpha-D-galactose = an N(4)-{beta-D-Gal-(1->4)-beta-D-GlcNAc-(1->2)-alpha-D-Man-(1->3)-[beta-D-GlcNAc-(1->4)]-[beta-D-GlcNAc-(1->2)-alpha-D-Man-(1->6)]-beta-D-Man-(1->4)-beta-D-GlcNAc-(1->4)-beta-D-GlcNAc}-L-asparaginyl-[protein] + UDP + H(+)

Left side:
- N(4)-{beta-D-GlcNAc-(1->2)-alpha-D-Man-(1->3)-[beta-D-GlcNAc-(1->4)]-[beta-D-GlcNAc-(1->2)-alpha-D-Man-(1->6)]-beta-D-Man-(1->4)-beta-D-GlcNAc-(1->4)-beta-D-GlcNAc}-L-asparaginyl-[protein]: GENERIC:14371; reactive part N(4)-{beta-D-GlcNAc-(1->2)-alpha-D-Man-(1->3)-[beta-D-GlcNAc-(1->4)]-[beta-D-GlcNAc-(1->2)-alpha-D-Man-(1->6)]-beta-D-Man-(1->4)-beta-D-GlcNAc-(1->4)-beta-D-GlcNAc}-L-Asp residue (CHEBI:139504)
- UDP-alpha-D-galactose [UDP-α-D-galactose(2−)]: CHEBI:66914; formula C15H22N2O17P2, charge -2; SMILES O=c1ccn([C@@H]2O[C@H](COP(=O)([O-])OP(=O)([O-])O[C@H]3O[C@H](CO)[C@H](O)[C@H](O)[C@H]3O)[C@@H](O)[C@H]2O)c(=O)[nH]1
Right side:
- an N(4)-{beta-D-Gal-(1->4)-beta-D-GlcNAc-(1->2)-alpha-D-Man-(1->3)-[beta-D-GlcNAc-(1->4)]-[beta-D-GlcNAc-(1->2)-alpha-D-Man-(1->6)]-beta-D-Man-(1->4)-beta-D-GlcNAc-(1->4)-beta-D-GlcNAc}-L-asparaginyl-[protein]: GENERIC:20503; reactive part an N(4)-{beta-D-Gal-(1->4)-beta-D-GlcNAc-(1->2)-alpha-D-Man-(1->3)-[beta-D-GlcNAc-(1->4)]-[beta-D-GlcNAc-(1->2)-alpha-D-Man-(1->6)]-beta-D-Man-(1->4)-beta-D-GlcNAc-(1->4)-beta-D-GlcNAc}-L-Asn residue (CHEBI:234193)
- UDP [UDP(3−)]: CHEBI:58223; formula C9H11N2O12P2, charge -3; SMILES O=c1ccn([C@@H]2O[C@H](COP(=O)([O-])OP(=O)([O-])[O-])[C@@H](O)[C@H]2O)c(=O)[nH]1
- H(+) [hydron]: CHEBI:15378; formula H, charge 1; SMILES [H+]
Reaction SMILES (left to right): *N[C@@H](CC(=O)N[C@@H]1O[C@H](CO)[C@@H](O[C@@H]2O[C@H](CO)[C@@H](O[C@@H]3O[C@H](CO[C@H]4O[C@H](CO)[C@@H](O)[C@H](O)[C@@H]4O[C@@H]4O[C@H](CO)[C@@H](O)[C@H](O)[C@H]4NC(C)=O)[C@@H](O[C@@H]4O[C@H](CO)[C@@H](O)[C@H](O)[C@H]4NC(C)=O)[C@H](O[C@H]4O[C@H](CO)[C@@H](O)[C@H](O)[C@@H]4O[C@@H]4O[C@H](CO)[C@@H](O)[C@H](O)[C@H]4NC(C)=O)[C@@H]3O)[C@H](O)[C@H]2NC(C)=O)[C@H](O)[C@H]1NC(C)=O)C(*)=O.O=C1C=CN([C@@H]2O[C@H](COP(=O)([O-])OP(=O)([O-])O[C@H]3O[C@H](CO)[C@H](O)[C@H](O)[C@H]3O)[C@@H](O)[C@H]2O)C(=O)N1>>*N[C@@H](CC(=O)N[C@@H]1O[C@H](CO)[C@@H](O[C@@H]2O[C@H](CO)[C@@H](O[C@@H]3O[C@H](CO[C@H]4O[C@H](CO)[C@@H](O)[C@H](O)[C@@H]4O[C@@H]4O[C@H](CO)[C@@H](O)[C@H](O)[C@H]4NC(C)=O)[C@@H](O[C@@H]4O[C@H](CO)[C@@H](O)[C@H](O)[C@H]4NC(C)=O)[C@H](O[C@H]4O[C@H](CO)[C@@H](O)[C@H](O)[C@@H]4O[C@@H]4O[C@H](CO)[C@@H](O[C@@H]5O[C@H](CO)[C@H](O)[C@H](O)[C@H]5O)[C@H](O)[C@H]4NC(C)=O)[C@@H]3O)[C@H](O)[C@H]2NC(C)=O)[C@H](O)[C@H]1NC(C)=O)C(*)=O.O=C1C=CN([C@@H]2O[C@H](COP(=O)([O-])OP(=O)([O-])[O-])[C@@H](O)[C@H]2O)C(=O)N1.[H+]
Status: approved, chemically balanced.

Literature: PMID:32597008
